# N-Acetyl-D-glucosaminyllipopolysaccharide
KEGG compound C04539

Reactions
- UDP-N-acetyl-alpha-D-glucosamine + Lipopolysaccharide <=> UDP + N-Acetyl-D-glucosaminyllipopolysaccharide (R01996, EC 2.4.1.56)

Comment
- Generic compound in reaction hierarchy

Cross-references
- PubChem: 7145
